EC 2.4.1.221: peptide-O-fucosyltransferase (BRENDA) (part 2 of 2)
Reaction: transfers an alpha-L-fucosyl residue from GDP-beta-L-fucose to the serine hydroxy group of a protein acceptor

Ma, L.; Dong, P.; Liu, L.; Gao, Q.; Duan, M.; Zhang, S.; Chen, S.; Xue, R.; Wang, X. Overexpression of protein O-fucosyltransferase 1 accelerates hepatocellular carcinoma progression via the Notch signaling pathway (2016), Biochem. Biophys. Res. Commun., 473, 503-510.
Organisms: Homo sapiens
Protein: POFUT1 (Q9H488) (gene POFUT1)
Natural substrates and products: the enzyme catalyzes the addition of O-linked fucose to the epidermal growth factor-like repeats of Notch
Function: malfunction (knockdown and overexpression of Pofut1 inhibits and accelerates the growth, migration and invasion of hepatocellular carcinoma cells, respectively); physiological function (the enzyme catalyzes the addition of O-linked fucose to the epidermal growth factor-like repeats of Notch. Pofut1 overexpression accelerates cell proliferation and migration in hepatocellular carcinoma cells and it promotes the binding of Notch ligand Dll1 to Notch receptor, and hence activates Notch signaling pathway in hepatocellular carcinoma cells)
Source tissue: HEP-3B cell; Hep-G2 cell; hepatocellular carcinoma cell (analysis of enzyme expression in 8 HCC cell lines and 253 human HCC tissues, overview); Huh7 cell; MHCC-97L cell; SMMC-7721 cell
Cloning: quantitative real-time PCR enzyme expression analysis
Application: diagnostics (Pofut1 overexpression clinically correlates with the unfavorable survival and high disease recurrence in hepatocellular carcinoma); medicine (an aberrant activated Pofut1-Notch pathway is involved in hepatocellular carcinoma progression, and blockage of this pathway can be a promising strategy for the therapy of hepatocellular carcinomas)
Names used: Pofut1; protein O-fucosyltransferase 1

Yokota, S.; Ogawara, K.; Kimura, R.; Shimizu, F.; Baba, T.; Minakawa, Y.; Higo, M.; Kasamatsu, A.; Endo-Sakamoto, Y.; Shiiba, M.; Tanzawa, H.; Uzawa, K. Protein O-fucosyltransferase 1: a potential diagnostic marker and therapeutic target for human oral cancer (2013), Int. J. Oncol., 43, 1864-1870.
Organisms: Homo sapiens
Protein: POFUT1 (Q9H488) (gene POFUT1)
Function: malfunction (cell proliferation of POFUT1 knockdown cells is significantly inhibited compared with that of control cells, phenotypes, overview); physiological function (the enzyme adds O-fucose through O-glycosidic linkage to conserved serine or threonine residues in the epidermal growth factor-like repeats of a number of cellular surface and secreted proteins. ENzyme POFUT1 expression can contribute to cancer progression)
Expression: up-regulated (POFUT1 mRNA expression is upregulated in oral squamous cell carcinoma cells)
Source tissue: epidermis; Ho-1-u-1 cell; HSC-2 cell; HSC-3 cell; HSC-4 cell; keratinocyte; KOSC2 cell; oral squamous cell carcinoma cell (oral squamous cell carcinoma cell-derived cell lines and primary oral squamous cell carcinoma cells, increased enzyme expression)
Cloning: quantitative reverse transcriptase PCR enzyme expression analysis
Application: diagnostics (enzyme POFUT1 may serve as a diagnostic marker and a therapeutic target for oral squamous cell carcinoma cells)
Names used: Pofut1; protein O-fucosyltransferase 1

Der Vartanian, A.; Audfray, A.; Al Jaam, B.; Janot, M.; Legardinier, S.; Maftah, A.; Germot, A. Protein O-fucosyltransferase 1 expression impacts myogenic C2C12 cell commitment via the Notch signaling pathway (2015), Mol. Cell. Biol., 35, 391-405.
Organisms: Mus musculus
Protein: Pofut1 (Q91ZW2) (gene POFUT1)
Natural substrates and products: the enzyme catalyzes O-fucosylation of Notch proteins, twenty potential O-fucosylation sites on EGF-like repeats are present on mouse Notch1, and 13 are known to be modified by O-fucose. Notch2 and Notch3 receptors have 21 and 15 potential O-fucosylation sites, respectively, and are probably predominantly O-fucosylated
Function: malfunction (phenotype of Pofut1-/- mouse embryos resembles embryos lacking downstream components of Notch signaling, like CBF1/RBP-Jkappa. Mutation on the O-fucosylation site in mouse Notch1 EGF12 results in a hypomorphic allele affecting the Notch-ligand interaction. Pofut1 knockdown decreases Pax7 and disrupts the expression of myogenic markers. Downregulation of gene Pofut1 significantly lowers the quantity of cleaved Notch intracellular domain and the expression levels of genes Rbpj and Hes1 but without modification of the cell surface expression pattern of Notch1, phenotype, overview); physiological function (critical role of Pofut1 on Notch pathway activation during myogenic differentiation, overview. Both active Pofut1 and O-fucosylation of Notch are required for the canonical Notch signaling by Delta1 or Jagged1)
Localisation: endoplasmic reticulum (Pofut1 mainly colocalizes with GRP94, an endoplasmic reticulum chaperone)
Source tissue: embryo; myoblast
Variants: generation of murine myoblastic Pofut1 knockdown C2C12 cell line, and analysis of the C2C12 cell line downregulated for Pofut1 expression by short hairpin RNA (shRNA) inhibition during the time course of differentiation. Knockdown of Pofut1 affects the signaling pathway activation by a reduction of the amount of cleaved Notch intracellular domain and a decrease in downstream Notch target gene expression. Depletion in Pax7/MyoD- cells and earlier myogenic program entrance are observed, leading to an increase in myotube quantity with a small number of nuclei, reflecting fusion defects. The rescue of Pofut1 expression in knockdown cells, by generation of Pofut1 knockdown C2C12 cell lines reexpressing shRNA-resistant Pofut1, restores Notch signaling activation and a normal course in C2C12 differentiation. Downregulation of gene Pofut1 significantly lowers the quantity of cleaved Notch intracellular domain and the expression levels of genes Rbpj and Hes1 but without modification of the cell surface expression pattern of Notch1, phenotype, overview
Cloning: gene Pofut1, semiquantitative real-time RT-PCR enzyme expression analysis
Names used: Pofut1; protein O-fucosyltransferase 1

Valero-Gonzalez, J.; Leonhard-Melief, C.; Lira-Navarrete, E.; Jimenez-Oses, G.; Hernandez-Ruiz, C.; Pallares, M.C.; Yruela, I.; Vasudevan, D.; Lostao, A.; Corzana, F.; Takeuchi, H.; Haltiwanger, R.S.; Hurtado-Guerrero, R. A proactive role of water molecules in acceptor recognition by protein O-fucosyltransferase 2 (2016), Nat. Chem. Biol., 12, 240-246.
Organisms: Caenorhabditis elegans
Protein: pad-2 (Q8WR51) (gene profut2)
Reaction and mechanism: GDP-beta-L-fucose + PCQNGGSCKDQL = PCQNGGS(O-beta-L-fucosyl)-CKDQL + GDP (catalytic mechanism of isozyme POFUT2 and its preference for threonine over serine residues)
Substrates and products: enzyme POFUT2 fucosylates threonine preferentially over serine and relies on folded TSRs containing the minimal consensus sequence C-X-X-S/T-, substrate specificity, overview
Metals and ions: Mn2+ (activates wild-type and mutant enzymes, but has a nonessential role in catalysis. Residue R290 replaces Mn2+ function by establishing electrostatic and hydrogen bond interactions with beta-phosphate)
Function: enzyme in complex with GDP and human thrombospondin type 1 repeat shows an inverting mechanism for fucose transfer assisted by a catalytic base and shows that nearly half of the thrombospondin type 1 repeat is embraced by CePOFUT2. A small number of direct interactions and a large network of water molecules maintain the complex, role of interstitial water in the complex interface, water-mediated interactions, overview; physiological function (protein O-fucosyltransferase 2 is an essential enzyme that fucosylates serine and threonine residues of folded thrombospondin type 1 repeats)
Variants: G19Q (site-directed mutagenesis, the mutation affects both secretion and fucosylation); G19R (site-directed mutagenesis, the mutation affects both secretion and fucosylation); G20H (site-directed mutagenesis, the mutation affects both secretion and fucosylation); R298K/R299K (site-directed mutagenesis, the mutant enzyme is stable against proteolysis and similarly active as the wild-type. The mutant enzymes is capable of fucosylating TSRs not only of group 1 but also of group 2, it not only recognizes and reacts with TSRs showing slightly different structures but also accepts TSRs with very low sequence identity. Residue Glu52 of mutant CePOFUT is the catalytic base); S15D (site-directed mutagenesis, the mutant shows increased secretion, but a significant reduction in fucosylation, suggesting that HsPOFUT2 is highly selective for amino acids in the Xa position); S15Q (site-directed mutagenesis, the mutant shows increased secretion, but a significant reduction in fucosylation, suggesting that HsPOFUT2 is highly selective for amino acids in the Xa position); V16H (site-directed mutagenesis, the mutation affects both secretion and fucosylation)
Crystal structure: purified recombinant enzyme CePOFUT2 in complex with GDP and human TSR1, X-ray diffraction structure determination and analysis
Cloning: gene profut2, recombinant expression in Pichia pastoris and secretion to the medium, partially degradation of the protein
Purification: recombinant enzyme CePOFUT2 in complex with GDP and human TSR1 by gel filtration
Names used: POFUT2; protein O-fucosyltransferase 2

Lira-Navarrete, E.; Hurtado-Guerrero, R. A perspective on structural and mechanistic aspects of protein O-fucosylation (2018), Acta Crystallogr. Sect. F, 74, 443-450 .
Organisms: Caenorhabditis elegans, Homo sapiens, Mus musculus
Protein: pfut-1 (Q18014), pad-2 (Q8WR51) [Caenorhabditis elegans]; POFUT1 (Q9H488), POFUT2 (Q9Y2G5) [Homo sapiens]; Pofut1 (Q91ZW2) [Mus musculus]
Natural substrates and products: GDP-beta-L-fucose + protein -> GDP + ? (protein O-fucosyltransferases 1 and 2 (PoFUT1 and PoFUT2) are the enzymes responsible for this protein O-fucosylation and selectively glycosylate specific residues in epidermal growth factor-like (EGF) repeats and thrombospondin type I repeats (TSRs). PoFUT1 glycosylates epidermal growth factor-like (EGF) repeats within the consensus sequence C2-X-X-X-X-S/T-C3) [Homo sapiens, Mus musculus, Caenorhabditis elegans]; GDP-beta-L-fucose + protein -> GDP + ? (protein O-fucosyltransferases 1 and 2 (PoFUT1 and PoFUT2) are the enzymes responsible for this protein O-fucosylation and selectively glycosylate specific residues in epidermal growth factor-like (EGF) repeats and thrombospondin type I repeats (TSRs). PoFUT2 glycosylates thrombospondin type I repeats (TSRs) containing Ser/Thr residues located in the consensus sequences C1-X-X-S/T-C2 or C2-X-X-S/T-C3 of TSRs of groups 1 and 2) [Homo sapiens, Caenorhabditis elegans]
Substrates and products: GDP-beta-L-fucose + protein -> GDP + ? (SN1-like mechanism. PoFUT1 glycosylates epidermal growth factor-like (EGF) repeats within the consensus sequence C2-X-X-X-X-S/T-C3) [Homo sapiens, Mus musculus, Caenorhabditis elegans]; GDP-beta-L-fucose + protein -> GDP + ? (SN2-like mechanism. PoFUT2 glycosylates thrombospondin type I repeats (TSRs) containing Ser/Thr residues located in the consensus sequences C1-X-X-S/T-C2 or C2-X-X-S/T-C3 of TSRs of groups 1 and 2) [Homo sapiens, Caenorhabditis elegans]
Function: physiological function (protein O-fucosyltransferases 1 and 2 (PoFUT1 and PoFUT2) are the enzymes responsible for this protein O-fucosylation and selectively glycosylate specific residues in epidermal growth factor-like (EGF) repeats and thrombospondin type I repeats (TSRs). PoFUT1 glycosylates epidermal growth factor-like (EGF) repeats within the consensus sequence C2-X-X-X-X-S/T-C3) [Homo sapiens, Mus musculus, Caenorhabditis elegans]; physiological function (protein O-fucosyltransferases 1 and 2 (PoFUT1 and PoFUT2) are the enzymes responsible for this protein O-fucosylation and selectively glycosylate specific residues in epidermal growth factor-like (EGF) repeats and thrombospondin type I repeats (TSRs). PoFUT2 glycosylates thrombospondin type I repeats (TSRs) containing Ser/Thr residues located in the consensus sequences C1-X-X-S/T-C2 or C2-X-X-S/T-C3 of TSRs of groups 1 and 2) [Homo sapiens, Caenorhabditis elegans]
Crystal structure: crystal structures in the free form and complexed with GDP-fucose [Homo sapiens]; crystal structures of Mus musculus PoFUT1 in complex with different EGF repeats [Mus musculus]; crystal structures of the enzyme in the unliganded form and in complex with GDP and GDP-fucose [Caenorhabditis elegans]; crystal structures of the ternary complex between the enzyme and the human TSR1 repeat [Caenorhabditis elegans]; the crystal structure is reported in the free form and in the presence of GDP-fucose [Homo sapiens]
Names used: GDP-fucose protein O-fucosyltransferase 1 [Mus musculus, Caenorhabditis elegans]; Pofut1 [Homo sapiens, Mus musculus, Caenorhabditis elegans]; POFUT2 [Homo sapiens, Caenorhabditis elegans]

Liu, C.; Liang, X.; Wang, J.; Zheng, Q.; Zhao, Y.; Khan, M.N.; Liu, S.; Yan, Q. Protein O-fucosyltransferase 1 promotes trophoblast cell proliferation through activation of MAPK and PI3K/Akt signaling athways (2017), Biomed. Pharmacother., 88, 95-101 .
Organisms: Homo sapiens
Protein: POFUT1 (Q9H488)
Function: physiological function (protein O-fucosylation is an important glycosylation modification and plays an important role in embryonic development. Protein O-fucosyltransferase 1 promotes trophoblast cell proliferation through activation of MAPK and PI3K/Akt signaling pathways)
Source tissue: trophoblast
Names used: protein O-fucosyltransferase 1

Holdener, B.C.; Haltiwanger, R.S. Protein O-fucosylation structure and function (2019), Curr. Opin. Struct. Biol., 56, 78-86 .
Organisms: Homo sapiens
Protein: POFUT1 (Q9H488), POFUT2 (Q9Y2G5)
Substrates and products: fucose is added exclusively to properly folded Epidermal Growth Factor-like (EGF) repeats and Thrombospondin Type 1 Repeats (TSRs); fucose is added exclusively to properly folded Epidermal Growth Factor-like (EGF) repeats and Thrombospondin Type 1 Repeats (TSRs). The O-linked fucose can also be elongated with other sugars
Function: malfunction (heterozygous mutations in POFUT1 are linked to a rare skin condition, Dowling-Degos Disease. Amplification of POFUT1 is associated with several types of cancer); physiological function (both POFUT1 and POFUT2 are proposed to participate in non-canonical endoplasmic reticulum quality control pathways for the folding of Epidermal Growth Factor-like (EGF) repeats and Thrombospondin Type 1 Repeats (TSRs), respectively); physiological function (both POFUT1 and POFUT2 participate in non-canonical endoplasmic reticulum quality control pathways for the folding of Epidermal Growth Factor-like (EGF) repeats and Thrombospondin Type 1 Repeats (TSRs), respectively)
Localisation: endoplasmic reticulum
Names used: Pofut1; POFUT2; protein O-fucosyltransferases 1; protein O-fucosyltransferases 2

Sanz, S.; Aquilini, E.; Tweedell, R.E.; Verma, G.; Hamerly, T.; Hritzo, B.; Tripathi, A.; Machado, M.; Churcher, T.S.; Rodrigues, J.A.; Izquierdo, L.; Dinglasan, R.R. Protein O-fucosyltransferase 2 is not essential for Plasmodium berghei development (2019), Front. Cell. Infect. Microbiol., 9, 238 .
Organisms: Homo sapiens
Protein: POFUT1 (Q9H488)
Crystal structure: crystal structure in the free form and in the presence of GDP-fucose
Names used: Pofut1

McMillan, B.J.; Zimmerman, B.; Egan, E.D.; Lofgren, M.; Xu, X.; Hesser, A.; Blacklow, S.C. Structure of human POFUT1, its requirement in ligand-independent oncogenic Notch signaling, and functional effects of Dowling-Degos mutations (2017), Glycobiology, 27, 777-786 .
Organisms: Homo sapiens
Protein: POFUT1 (Q9H488)
Function: malfunction (CRISPR-mediated knockout of POFUT1 in U2OS cells suppresses both normal Notch1 signaling, and the ligand-independent signaling associated with leukemogenic mutations of Notch1. Normal and oncogenic signaling are rescued by wild-type POFUT1 but rescue is impaired by an active-site R240A mutation)
Source tissue: U2-OS cell
Crystal structure: vapor diffusion using the hanging drop method. Structures of the enzyme (POFUT1) in free and GDP-fucose bound states
Application: drug development (POFUT1 is a potential target for cancers driven by Notch1 mutations)
Names used: Pofut1

Sadeghzadeh, Z.; Khosravi, A.; Jazi, M.S.; Asadi, J. Upregulation of fucosyltransferase 3, 8 and protein O-fucosyltransferase 1, 2 genes in esophageal cancer stem-like cells (CSLCs) (2020), Glycoconj. J., 37, 319-327 .
Organisms: Homo sapiens
Protein: POFUT1 (Q9H488), POFUT2 (Q9Y2G5)
Expression: up-regulated (expression in tumorsphere is significantly higher than in parental adherent cells. Upregulated in esophageal cancer stem-like cell in comparison to adherent cells)
Source tissue: esophageal cancer cell (upregulated in esophageal cancer stem-like cell in comparison to adherent cells)
Names used: Pofut1; POFUT2

Khurana, S.; Coffey, M.J.; John, A.; Uboldi, A.D.; Huynh, M.H.; Stewart, R.J.; Carruthers, V.B.; Tonkin, C.J.; Goddard-Borger, E.D.; Scott, N.E. Protein O-fucosyltransferase 2-mediated O-glycosylation of the adhesin MIC2 is dispensable for Toxoplasma gondii tachyzoite infection (2019), J. Biol. Chem., 294, 1541-1553 .
Organisms: Toxoplasma gondii, Toxoplasma gondii ATCC 50853
Protein: POFUT2 (S7WCF5) [Toxoplasma gondii, Toxoplasma gondii ATCC 50853]
Natural substrates and products: GDP-L-fucose + micronemal protein 2 -> GDP + fucosylated micronemal protein 2 [Toxoplasma gondii, Toxoplasma gondii ATCC 50853]
Function: physiological function (the enzyme O-glycosylates micronemal protein 2 (MIC2). This glycan is dispensable in Toxoplasma gondii tachyzoites and for Toxoplasma gondii infectivity) [Toxoplasma gondii]
Names used: FUT2 [Toxoplasma gondii]; protein O-fucosyltransferase 2 [Toxoplasma gondii]; TGGT1_273550 [Toxoplasma gondii]

Zentella, R.; Sui, N.; Barnhill, B.; Hsieh, W.; Hu, J.; Shabanowitz, J.; Boyce, M.; Olszewski, N.; Zhou, P.; Hunt, D.; Sun, T. The Arabidopsis O-fucosyltransferase SPINDLY activates nuclear growth repressor della (2017), Nat. Chem. Biol., 13, 479-485 .
Organisms: Arabidopsis thaliana
Protein: SPY (Q96301)
Natural substrates and products: GDP-L-fucose + transcription regulators DELLA -> GDP + fucosylated transcription regulators DELLA (O-fucosylation activates DELLA by promoting its interaction with key regulators in brassinosteroid- and light-signaling pathways, including BRASSINAZOLE-RESISTANT1 (BZR1), PHYTOCHROME-INTERACTING-FACTOR3 (PIF3), and PIF4)
Substrates and products: GDP-L-fucose + transcription regulators DELLA -> GDP + fucosylated transcription regulators DELLA
Function: physiological function (the enzyme activates nuclear growth repressor DELLA. SPY-dependent protein O-fucosylation plays a key role in regulating plant development)
Names used: O-fucosyltransferase SPINDLY; SPY

Li, Z.; Han, K.; Pak, J.E.; Satkunarajah, M.; Zhou, D.; Rini, J.M. Recognition of EGF-like domains by the Notch-modifying O-fucosyltransferase POFUT1 (2017), Nat. Chem. Biol., 13, 757-763 .
Organisms: Mus musculus
Protein: Pofut1 (Q91ZW2)
Natural substrates and products: GDP-L-fucose + Notch protein -> GDP + fucosylated Notch protein (the enzyme fucosylates the epidermal growth factor (EGF)-like domains found in cell-surface and secreted glycoproteins including Notch and its ligands)
Function: evolution (the highly correlated presence of POFUT1 and fucosylatable hEGFs has accompanied animal evolution)
Crystal structure: X-ray crystal structure the enzyme (POFUT1) in complex with several EGF-like domains, including EGF12 and EGF26 of Notch
Names used: Pofut1; protein O-fucosyltransferase 1

Lopaticki, S.; Yang, A.S.P.; John, A.; Scott, N.E.; Lingford, J.P.; ONeill, M.T.; Erickson, S.M.; McKenzie, N.C.; Jennison, C.; Whitehead, L.W.; Douglas, D.N.; Kneteman, N.M.; Goddard-Borger, E.D.; Boddey, J.A. Protein O-fucosylation in Plasmodium falciparum ensures efficient infection of mosquito and vertebrate hosts (2017), Nat. Commun., 8, 561 .
Organisms: Plasmodium falciparum
Protein: PF3D7_0909200 (Q8I360) (isolate 3D7)
Substrates and products: GDP-L-fucose + protein -> GDP + fucosylated protein
Function: malfunction (genetic disruption of POFUT2 in Plasmodium falciparum results in ookinetes that are attenuated for colonizing the mosquito midgut, an essential step in malaria transmission. Some POFUT2-deficient parasites mature into salivary gland sporozoites although they are impaired for gliding motility, cell traversal, hepatocyte invasion, and production of exoerythrocytic forms in humanized chimeric liver mice); physiological function (the enzyme is responsible for O-glycosylating of the sporozoite surface proteins CSP and TRAP. The enzyme (POFUT2) ensures the trafficking of Plasmodium thrombospondin repeat proteins as part of a non-canonical glycosylation-dependent endoplasmic reticulum protein quality control mechanism)
Localisation: endoplasmic reticulum
Molecular weight: 59000 Da (calculated from sequence)
pH optimum: 7.4 (assay at)
Temperature optimum: 25 °C (assay at)
Names used: GDP-fucose protein O-fucosyltransferase 2; POFUT2

Smith, D.; Harper, J.; Wallace, I. A potential role for protein O-fucosylation during pollen-pistil interactions (2018), Plant Signal. Behav., 13, e1467687 .
Organisms: Arabidopsis thaliana
Protein: OFUT23 (Q9MA87)
Function: malfunction (loss-of-function mutants display impaired sexual reproduction that is linked to a defective male gamete. oft1 Mutant pollen tubes are ineffective at penetrating the stigma-style interface leading to a drastic reduction in seed set and a nearly 2000-fold reduction in pollen transmission); physiological function (AtOFT1 plays a critical role in pollen tube penetration through the stigma/style in Arabidopsis)
Names used: At3g05320; AtOFT1

Ajima, R.; Suzuki, E.; Saga, Y. Pofut1 point-mutations that disrupt O-fucosyltransferase activity destabilize the protein and abolish Notch1 signaling during mouse somitogenesis (2017), PLoS ONE, 12, e0187248 .
Organisms: Mus musculus
Protein: Pofut1 (Q91ZW2)
Function: physiological function (the enzyme (Pofut1), which transfers O-fucose to the EGF domains of the Notch1 receptor, is indispensable for Notch signaling activation)
Variants: R245A (mutation disrupts O-fucosyltransferase activity destabilizes the protein and abolishes Notch1 signaling during mouse somitogenesis)
Names used: Pofut1